Ppp1ca: innate immunity interactions
Curated in InnateDB. Organism: Mus musculus.

- Complex of 4 interactors (physical association). coimmunoprecipitation, macrophage, ascites, PMID 18362886
- Ppp1ca interacts with Id2 (physical association). coimmunoprecipitation, epithelial cell of lung, lung epithelium, PMID 17274640; anti bait coimmunoprecipitation, fetal lung epithelial cells (FLECs), PMID 17274640; antibody array, fetal lung epithelial cells (FLECs), PMID 17274640; affinity chromatography technology, PMID 17274640
- Ppp1ca interacts with Pcna (physical association). coimmunoprecipitation, epithelial cell of lung, lung epithelium, PMID 17274640; anti bait coimmunoprecipitation, fetal lung epithelial cells (FLECs), PMID 17274640; antibody array, fetal lung epithelial cells (FLECs), PMID 17274640; affinity chromatography technology, PMID 17274640
- Ppp1ca interacts with Skp1a (physical association). coimmunoprecipitation, epithelial cell of lung, lung epithelium, PMID 17274640; anti bait coimmunoprecipitation, fetal lung epithelial cells (FLECs), PMID 17274640; antibody array, fetal lung epithelial cells (FLECs), PMID 17274640; affinity chromatography technology, PMID 17274640